Drug: Placulumab (USAN/INN)
KEGG drug D10320

Properties
* Formula: C3404H5262N902O1036S22
* Exact mass: 76056.0652
* Mol weight: 76103.09
* Type: Peptide Monoclonal antibody
* Sequence: DIQMTQSPSS LSASVGDRVT ITCRASQAID SYLHWYQQKP GKAPKLLIYS ASNLETGVPS RFSGSGSGTD FTLTISSLLP EDFATYYCQQ VVWRPFTFGQ GTKVEIKRVE PKSSDKTHTC PPCPAPELLG GPSVFLFPPK PKDTLMISRT PEVTCVVVDV SHEDPEVKFN WYVDGVEVHN AKTKPREEQY NSTYRVVSVL TVLHQDWLNG KEYKCKVSNK ALPAPIEKTI SKAKGQPREP QVYTLPPSRD ELTKNQVSLT CLVKGFYPSD IAVEWESNGQ PENNYKTTPP VLDSDGSFFL YSKLTVDKSR WQQGNVFSCS VMHEALHNHY TQKSLSLSPG K

Efficacy
* Anti-inflammatory, Anti-TNF-alpha antibody

Targets
* TNF (TNFA, TNFSF2)

Interactions
* Drug interaction

Class
* Anti-inflammatory
* DG01985  Disease modifying anti-rheumatic drug (DMARD)
* DG01936  TNF inhibitor

Classification
* Drug groups > Anti-inflammatory > DG01985  Disease modifying anti-rheumatic drug (DMARD) > DG01936  TNF inhibitor
* Target-based classification of drugs > Cytokines and receptors > Cytokines > Tumor necrosis factors > TNF (TNFA, TNFSF2)

Comment
* Treatment of pain and inflammatory diseases

Cross-references
* CAS: 945781-29-3
* PubChem: 163312350
